oleandomycin activation/inactivation

Source: MetaCyc pathway diagram

Identifier: PWY-6972

Processes:
1. UDP-α-D-glucose + oleandomycin => H+ + glucosyl-oleandomycin + UDP
   catalysed by: OleI; OleD
2. H2O + ATP + glucosyl-oleandomycin => phosphate + H+ + ADP + glucosyl-oleandomycin [extracellular region]
   catalysed by: OleB
3. glucosyl-oleandomycin [extracellular region] + H2O [extracellular region] => D-glucopyranose [extracellular region] + oleandomycin [extracellular region]
   catalysed by: OleR [extracellular region]
